lrn-2 (WB:WBGene00003070)
GO-CAM causal activity model. Organism: Caenorhabditis elegans.

Annotated activities:
- WBGene00003070 acts causally upstream of or within associative learning [mutant phenotype: PMID 9106675]
- WBGene00003070 acts causally upstream of or within conditioned taste aversion [mutant phenotype: PMID 9106675]